# batimastat
Type: synthetic organic

Targets:
1. MMP1 [MMP1] (inhibitor, inhibition, non-selective; pKi 9.3; human)
2. MMP1 [MMP1] (inhibitor, inhibition, non-selective; pIC50 9.0; human; PMID 12877590)
3. MMP13 [MMP13] (inhibitor, inhibition, non-selective; pIC50 8.3; human; PMID 12877590)
4. MMP3 [MMP3] (inhibitor, inhibition, non-selective; pIC50 9.2; human; PMID 9548812)